# SCAI
Organism: Homo sapiens
Identifier: Q8N9R8
Protein name: Protein SCAI

Regulation collected from pathway and interaction resources:
FOXP3 (Forkhead box protein P3) regulates transcription of SCAI [HTRIdb; PMID 20554955]
MRTFA (Myocardin-related transcription factor A) induces transcription of SCAI [TRRUST; PMID 19625774]
hsa-miR-1290 targets the mRNA of SCAI [miRTarBase; PMID 35975203]
hsa-miR-3613-3p targets the mRNA of SCAI [miRTarBase; PMID 38649663]
hsa-miR-5100 targets the mRNA of SCAI [miRTarBase; PMID 31851859]
hsa-miR-625* targets the mRNA of SCAI [miRTarBase; PMID 35988100]
Binding partners, no direction known: OGT [HINT, HuRI; PMID 32994395]

Intercellular roles and location: intracellular, transmembrane